MNXR174749: monosaccharide-transporting ATPase

Reaction: alpha-tyvelopyranose [side 1] + H(+) [side 1] + ADP [side 1] + phosphate [side 1] = alpha-tyvelopyranose [side 2] + ATP [side 1] + H2O [side 1]
Mass and charge balanced. Transport between compartments.
Compounds:
- alpha-tyvelopyranose (MNXM1364222; chebi:59988), C6H12O4, charge 0, SMILES C[C@H]1O[C@H](O)[C@@H](O)C[C@@H]1O
- H(+) (MNXM1; mnx:PROTON), H, charge 1, SMILES [H+]
- ADP (MNXM40333; chebi:456216), C10H12N5O10P2, charge -3, SMILES NC1=NC=NC2=C1N=CN2[C@@H]1O[C@H](COP(=O)([O-])OP(=O)([O-])[O-])[C@@H](O)[C@H]1O
- phosphate (MNXM9; chebi:43474), HO4P, charge -2, SMILES [H]OP(=O)([O-])[O-]
- ATP (MNXM3; chebi:30616), C10H12N5O13P3, charge -4, SMILES NC1=NC=NC2=C1N=CN2[C@@H]1O[C@H](COP(=O)([O-])OP(=O)([O-])OP(=O)([O-])[O-])[C@@H](O)[C@H]1O
- H2O (WATER; mnx:WATER), H2O, charge 0, SMILES [H]O[H]
EC numbers: 3.6.3.17 (Transferred entry: 7.5.2.8)

The same reaction in each source database:
- ModelSEED rxn18427 (monosaccharide-transporting ATPase; 3.6.3.17-RXN.ce.metaexp.CPD-9395_CPD-9395; ATP phosphohydrolase (monosaccharide-importing)): H2O [inside] + ATP [inside] + tyvelose [outside] = ADP [inside] + Phosphate [inside] + H+ [inside] + tyvelose [inside]
